cytochrome c oxidase assembly factor 14
KEGG ortholog K18181
Symbol: COX14

[Pathways]
Thermogenesis (map04714)

[Genes in model organisms]
Homo sapiens (human): COX14
Mus musculus (house mouse): Gm29733, Cox14
Saccharomyces cerevisiae (budding yeast): COX14
Rattus norvegicus (rat): Cox14
